Organism: Homo sapiens
Source: CollecTRI2
Regulator class: DNA-binding transcription factor
Content: signed links from curated resources and from text mining of abstracts (ExTRI2); counts in brackets are statements of an increase or a decrease

Activated targets (1):
- MKX (mohawk homeobox): ExTRI2 (2 up, 0 down); PMID 26884464

Repressed targets (4):
- FOS (Fos proto-oncogene, AP-1 transcription factor subunit): ExTRI2 (1 up, 1 down); PMID 11438732
- MEF2A (myocyte enhancer factor 2A): ExTRI2; PMID 12857748
- TGFBR2 (transforming growth factor beta receptor 2): ExTRI2 (0 up, 2 down); PMID 31758608
- VIPR1 (vasoactive intestinal peptide receptor 1): ExTRI2 (1 up, 1 down); PMID 36152627

Targets with no sign in the literature, given a positive sign by the database's default rules (6):
- BMPR1B (bone morphogenetic protein receptor type 1B): ExTRI2; PMID 27239038
- GTF2I (general transcription factor IIi): ExTRI2; PMID 26275350
- RHO (rhodopsin): ExTRI2; PMID 25392503
- OPN1SW (opsin 1, short wave sensitive): ExTRI2; PMID 25392503
- EOMES (eomesodermin): ExTRI2; PMID 27239038
- HOXC8 (homeobox C8): ExTRI2; PMID 17346708, 15987678

Regulator: GTF2IRD1 (GTF2I repeat domain containing 1)
